Ubiquinone biosynthesis in Coxiella burnetii (strain RSA 331 / Henzerling II)

Class: Cofactor biosynthesis

Member: 3-demethoxyubiquinol 3-hydroxylase, gene coq7 (COXBURSA331_A2073), UniProt A9NAW1, EC 1.14.99.60
  a 5-methoxy-2-methyl-3-(all-trans-polyprenyl)benzene-1,4-diol + AH2 + O2 = a 3-demethylubiquinol + A + H2O [RHEA:50908]
  Cofactors: Fe cation
  Location: Cell membrane; Peripheral membrane protein
  Evidence for the pathway: by sequence model
Member: 4-hydroxybenzoate octaprenyltransferase, gene ubiA (COXBURSA331_A0140), UniProt A9N9X0, EC 2.5.1.39
  all-trans-octaprenyl diphosphate + 4-hydroxybenzoate = 4-hydroxy-3-(all-trans-octaprenyl)benzoate + diphosphate [RHEA:27782]
  Cofactors: Mg(2+)
  Location: Cell inner membrane; Multi-pass membrane protein
  Evidence for the pathway: by sequence model
Member: Ubiquinone/menaquinone biosynthesis C-methyltransferase UbiE, gene ubiE (COXBURSA331_A0067), UniProt A9N9F4, EC 2.1.1.163, 2.1.1.201
  a 2-demethylmenaquinol + S-adenosyl-L-methionine = a menaquinol + S-adenosyl-L-homocysteine + H(+) [RHEA:42640]
  a 2-methoxy-6-(all-trans-polyprenyl)benzene-1,4-diol + S-adenosyl-L-methionine = a 5-methoxy-2-methyl-3-(all-trans-polyprenyl)benzene-1,4-diol + S-adenosyl-L-homocysteine + H(+) [RHEA:28286]
  Evidence for the pathway: by sequence model
Member: Ubiquinone biosynthesis O-methyltransferase, gene ubiG (COXBURSA331_A0458), UniProt A9NBI0, EC 2.1.1.222, 2.1.1.64
  a 3-demethylubiquinol + S-adenosyl-L-methionine = a ubiquinol + S-adenosyl-L-homocysteine + H(+) [RHEA:44380]
  a 3-(all-trans-polyprenyl)benzene-1,2-diol + S-adenosyl-L-methionine = a 2-methoxy-6-(all-trans-polyprenyl)phenol + S-adenosyl-L-homocysteine + H(+) [RHEA:31411]
  Evidence for the pathway: by sequence model
